Structural and Computational Insights into Transketolase-like 1 (TKTL-1): Distinction from TKT and Implications for Cancer Metabolism and Therapeutic Targeting
Structural and Computational Insights into Transketolase-like 1 (TKTL-1): Distinction from TKT and Implications for Cancer Metabolism and Therapeutic Targeting. Ahmad Junaid, et al. Molecules. 2025 Oct;30(19). PMC12525540, F1

Transketolase (TKT)-mediated non-oxidative branch of the pentose phosphate pathway (PPP)
